phosphatidylcholine biosynthesis pathway
Signed pathway graph from BioCarta. Organism: Homo sapiens.
Genes (3): CEPT1, CHKA, PCYT1A

- ATP activates or gives rise to (+) ADP; PHOSPHOCHOLINE
- Choline activates or gives rise to (+) ADP; PHOSPHOCHOLINE
- DAG activates or gives rise to (+) CMP; Lecithin
- CEPT1 activates or gives rise to (+) Lecithin
- CHKA activates or gives rise to (+) PHOSPHOCHOLINE
- PHOSPHOCHOLINE activates or gives rise to (+) CDP-choline
- CTP activates or gives rise to (+) CDP-choline
- PCYT1A activates or gives rise to (+) CDP-choline
- CDP-choline activates or gives rise to (+) CMP; Lecithin